# ABTB1
Type: protein
Organism: Homo sapiens
Identifier: Q969K4
Protein name: Ankyrin repeat and BTB/POZ domain-containing protein 1

Curated causal relations that act on it:
1. PTEN (Phosphatidylinositol 3,4,5-trisphosphate 3-phosphatase and dual-specificity protein phosphatase PTEN) increases the expression of ABTB1 by transcriptional regulation (indirect).
  Evidence (PMID 11494141; Homo sapiens): Defects in PTEN, a tumor suppressor, have been found in cancers arising in a variety of human tissues. To elucidate the tumor-suppressive function of this gene, we have been analysing expression profiles of cancer cells after introduction of exogenous PTEN. Those experiments identified 99 candidate genes that were transcriptionally transactivated. Among them, we report here the further analyses of eight genes, EGR2/Krox-20, BPOZ, APS, HCLS1/HS1, DUSP1/MKP1, NDRG1/Drg1/RTP, NFIL3/E4BP4, and a novel gene (PINK1, PTEN-induced putative kinase).